Pathway figure: Neuro‐visceral circuit of acupoints: Disease targets, DRG segments, and visceral pathways
Paper: Acupuncture's Multisystem Neuroimmunomodulation: Central–Peripheral Interactions in Gastroenteric, Psychiatric, and Chronic Pain Disorders. Lijuan Zhang, et al. CNS Neurosci Ther. 2025 Nov;31(11). PMC12592691, F1

Caption: Neuro‐visceral circuit of acupoints: Disease targets, DRG segments, and visceral pathways. This schematic illustrates the tripartite relationship between: Clinical Applications (Left), Diseases treated by acupoints; Neural Segregation (Center), Corresponding dorsal root ganglion (DRG) segments acting as neural relays; Visceral Integration, DRG‐vagus nerve pathways mediating organ‐specific effects. Arrows indicate bidirectional communication between DRG levels (T1‐S5) and visceral organs through vagal afferent/efferent loops. The light‐colored arrows indicate the pathway from the dorsal acupoints through the vagus nerve to the corresponding stage in the DRG, while the dark‐colored arrows represent the pathway for the abdominal side acupoints. The figure was created with BioRender.com
